Concepts in Multifactorial Etiology of Developmental Disorders: Gene-Gene and Gene-Environment Interactions in Holoprosencephaly
Concepts in Multifactorial Etiology of Developmental Disorders: Gene-Gene and Gene-Environment Interactions in Holoprosencephaly. Hsiao-Fan Lo, et al. Front Cell Dev Biol. 2021;9:795194. PMC8727999, F2

HPE arises from a confluence of multiple genetic and environmental risk factors. Four signaling pathways in which gene variants have been identified in HPE patients are shown. Variants in genes identified in HPE patients are classified as driver genes, silent modifier genes, and predisposing gene variants. Driver genes are defined as those accepted to be essential to the phenotype of the patient carrying a variant and include SHH, ZIC2, SIX3, FGF8, and FGFR1. A single silent modifier gene (BOC) is listed; see text for further discussion. All other genes are categorized as predisposing gene variants. Variants of these genes may function as drivers in individual HPE cases, but the relative infrequency of their involvement currently makes this difficult to assess, as it is also possible that they can function as modifiers of a more critical insult, genetic or environmental. Variants in some additional genes identified in HPE cases are not shown because their roles in these pathways are not known [see (; ) for complete lists]. Three environmental risk factors are shown. PBO and THC both directly inhibit SMO. Ethanol inhibits Nodal signaling, but the direct target is not known. For simplicity, not every regulator of each pathway is pictured. See text for further details. The figure was created with BioRender.com.

Possible Homo sapiens genes, matched automatically to the figure's text: NODAL, TGIF1, ZIC2, SMAD2, SMAD3, FOXH1, GAS1, CDON, SHH, SCUBE2, PTCH1, LRP2, GLI2, SIX3, TULP3, TCTN3, IFT172, STK36, MKS1, FGFR1, DLL1
Possible Mus musculus genes, matched automatically to the figure's text: Nodal, Tgif1, Zic2, Smad2, Smad3, Foxh1, Actr2, Gas1, Cdon, Shh, Scube2, Ptch1, Lrp2, Gli2, Six3, Tulp3, Tctn3, Ift172, Stk36, Mks1, Fgf8, Fgfr1, ras, Dll1
